Taurine
organism not stated, Comparative Toxicogenomics Database, MeSH D013654

Taurine results in decreased activity of protein:
- AGT (PMID 16025228)

Interactions in context:
- Taurine inhibits the reaction [Acetaminophen results in increased expression of BCL2 protein modified form] (PMID 20166895)
- Taurine inhibits the reaction [Acetaminophen results in increased expression of BCL2L1 protein modified form] (PMID 20166895)
- Taurine inhibits the reaction [Acetaminophen results in increased expression of CYP2E1 protein] (PMID 20166895)
- SLC6A6 protein affects the transport of Taurine (PMID 16318624)
